Regulator: HOTAIR
Type: non-coding RNA
Organism: Homo sapiens
Identifier: URS000075C808_9606

Targets:
- HOTAIR (non-coding RNA) down-regulates MET (indirect). PMID 32650779
- HOTAIR (non-coding RNA) up-regulates the activity of DZIP3 by binding. PMID 24326307
- HOTAIR (non-coding RNA) up-regulates the activity of MEX3B by binding. PMID 24326307